Computer model of action potential of mouse ventricular myocytes (CellML model, repository ModelEngineering/ExplorerSB)

Publication: PMID 15142845

This CellML model runs in both OpenCell and COR to reproduce the the action potential traces from Figure 16 of the publication. This model represents the SEPTAL CELL variant as described in Bondarenko et al.'s 2004 paper.
ABSTRACT: We have developed a mathematical model of the mouse ventricular myocyte action potential (AP) from voltage-clamp data of the underlying currents and Ca2+ transients. Wherever possible, we used Markov models to represent the molecular structure and function of ion channels. The model includes detailed intracellular Ca2+ dynamics, with simulations of localized events such as sarcoplasmic Ca2+ release into a small intracellular volume bounded by the sarcolemma and sarcoplasmic reticulum. Transporter-mediated Ca2+ fluxes from the bulk cytosol are closely matched to the experimentally reported values and predict stimulation rate-dependent changes in Ca2+ transients. Our model reproduces the properties of cardiac myocytes from two different regions of the heart: the apex and the septum. The septum has a relatively prolonged AP, which reflects a relatively small contribution from the rapid transient outward K+ current in the septum. The attribution of putative molecular bases for several of the component currents enables our mouse model to be used to simulate the behavior of genetically modified transgenic mice.
The original paper reference is cited below:
Computer model of action potential of mouse ventricular myocytes, Vladimir E. Bondarenko, Gyula P. Szigeti, Glenna C. L. Bett, Song-Jung Kim, and Randall L. Rasmusson, 2004, American Journal of Physiology, 287, H1378-H1403. PubMed ID: 15142845

Component membrane
  values: V = -82.4202 millivolt, Cm = 1 microF per cm2, Vmyo = 2.584e-05 microlitre, VJSR = 1.2e-07 microlitre, VNSR = 2.098e-06 microlitre, Vss = 1.485e-09 microlitre, Acap = 0.0001534 cm2, Ko = 5400 micromolar, Nao = 140000 micromolar, Cao = 1800 micromolar, R = 8.314 joule per mole kelvin, T = 298 kelvin, F = 96.5 coulomb per millimole, stim_start = 20 millisecond, stim_end = 100000 millisecond, stim_period = 71.43 millisecond, stim_duration = 0.5 millisecond, stim_amplitude = -80 picoA per picoF
  i_stim = {stim_amplitude if time >= stim_start and time <= stim_end and time - stim_start - floor((time - stim_start) / stim_period) * stim_period <= stim_duration; otherwise 0}
  d(V)/dtime = -(i_CaL + i_pCa + i_NaCa + i_Cab + i_Na + i_Nab + i_NaK + i_Kto_f + i_Kto_s + i_K1 + i_Ks + i_Kur + i_Kss + i_Kr + i_ClCa + i_stim)
Component calcium_concentration
  values: Cai = 0.115001 micromolar, Cass = 0.115001 micromolar, CaJSR = 1299.5 micromolar, CaNSR = 1299.5 micromolar, CMDN_tot = 50 micromolar, CSQN_tot = 15000 micromolar, Km_CMDN = 0.238 micromolar, Km_CSQN = 800 micromolar
  d(Cai)/dtime = Bi * (J_leak + J_xfer - (J_up + J_trpn + (i_Cab + i_pCa - 2 * i_NaCa) * Acap * Cm / (2 * Vmyo * F)))
  d(Cass)/dtime = Bss * (J_rel * VJSR / Vss - (J_xfer * Vmyo / Vss + i_CaL * Acap * Cm / (2 * Vss * F)))
  d(CaJSR)/dtime = BJSR * (J_tr - J_rel)
  d(CaNSR)/dtime = (J_up - J_leak) * Vmyo / VNSR - J_tr * VJSR / VNSR
  Bi = (1 + CMDN_tot * Km_CMDN / (Km_CMDN + Cai)^2)^(-1)
  Bss = (1 + CMDN_tot * Km_CMDN / (Km_CMDN + Cass)^2)^(-1)
  BJSR = (1 + CSQN_tot * Km_CSQN / (Km_CSQN + CaJSR)^2)^(-1)
Component calcium_fluxes
  values: k_plus_htrpn = 0.00237 per micromolar millisecond, k_minus_htrpn = 3.2e-05 per millisecond, k_plus_ltrpn = 0.0327 per micromolar millisecond, k_minus_ltrpn = 0.0196 per millisecond, P_RyR = 0, v1 = 4.5 per millisecond, tau_tr = 20 millisecond, v2 = 1.74e-05 per millisecond, tau_xfer = 8 millisecond, v3 = 0.45 micromolar per millisecond, Km_up = 0.5 micromolar
  J_rel = v1 * (P_O1 + P_O2) * (CaJSR - Cass) * P_RyR
  J_tr = (CaNSR - CaJSR) / tau_tr
  J_xfer = (Cass - Cai) / tau_xfer
  J_leak = v2 * (CaNSR - Cai)
  J_up = v3 * Cai^2 / (Km_up^2 + Cai^2)
  J_trpn = k_plus_htrpn * Cai * (HTRPN_tot - HTRPN_Ca) + k_plus_ltrpn * Cai * (LTRPN_tot - LTRPN_Ca) - (k_minus_htrpn * HTRPN_Ca + k_minus_ltrpn * LTRPN_Ca)
  d(P_RyR)/dtime = (-0.04) * P_RyR - 0.1 * i_CaL / i_CaL_max * exp((-(V - 5)^2) / 648)
Component calcium_buffering
  values: LTRPN_tot = 70 micromolar, HTRPN_tot = 140 micromolar, LTRPN_Ca = 11.2684 micromolar, HTRPN_Ca = 125.29 micromolar
  d(LTRPN_Ca)/dtime = k_plus_ltrpn * Cai * (LTRPN_tot - LTRPN_Ca) - k_minus_ltrpn * LTRPN_Ca
  d(HTRPN_Ca)/dtime = k_plus_htrpn * Cai * (HTRPN_tot - HTRPN_Ca) - k_minus_htrpn * HTRPN_Ca
Component ryanodine_receptors
  values: P_O1 = 1.49102e-05, P_O2 = 9.51726e-11, P_C2 = 0.00016774, k_plus_a = 0.006075 micromolar4 per millisecond, k_minus_a = 0.07125 per millisecond, k_plus_b = 0.00405 micromolar3 per millisecond, k_minus_b = 0.965 per millisecond, k_plus_c = 0.009 per millisecond, k_minus_c = 0.0008 per millisecond, m = 3, n = 4
  d(P_O1)/dtime = k_plus_a * Cass^n * P_C1 + k_minus_b * P_O2 + k_minus_c * P_C2 - (k_minus_a * P_O1 + k_plus_b * Cass^m * P_O1 + k_plus_c * P_O1)
  P_C1 = 1 - (P_C2 + P_O1 + P_O2)
  d(P_O2)/dtime = k_plus_b * Cass^m * P_O1 - k_minus_b * P_O2
  d(P_C2)/dtime = k_plus_c * P_O1 - k_minus_c * P_C2
Component L_type_calcium_current
  values: i_CaL_max = 7 picoA per picoF, E_CaL = 63 millivolt, g_CaL = 0.1729 milliS per microF, O = 9.30308e-19, C2 = 0.000124216, C3 = 5.78679e-09, C4 = 1.19816e-13, I1 = 4.97923e-19, I2 = 3.45847e-14, I3 = 1.85106e-14, Kpcb = 0.0005 per millisecond, Kpc_max = 0.23324 per millisecond, Kpc_half = 20 micromolar
  i_CaL = g_CaL * O * (V - E_CaL)
  d(O)/dtime = alpha * C4 + Kpcb * I1 + 0.001 * (alpha * I2 - Kpcf * O) - (4 * beta * O + gamma * O)
  C1 = 1 - (O + C2 + C3 + C4 + I1 + I2 + I3)
  d(C2)/dtime = 4 * alpha * C1 + 2 * beta * C3 - (beta * C2 + 3 * alpha * C2)
  d(C3)/dtime = 3 * alpha * C2 + 3 * beta * C4 - (2 * beta * C3 + 2 * alpha * C3)
  d(C4)/dtime = 2 * alpha * C3 + 4 * beta * O + 0.01 * (4 * Kpcb * beta * I1 - alpha * gamma * C4) + 0.002 * (4 * beta * I2 - Kpcf * C4) + 4 * beta * Kpcb * I3 - (3 * beta * C4 + alpha * C4 + 1 * gamma * Kpcf * C4)
  d(I1)/dtime = gamma * O + 0.001 * (alpha * I3 - Kpcf * I1) + 0.01 * (alpha * gamma * C4 - 4 * beta * Kpcf * I1) - Kpcb * I1
  d(I2)/dtime = 0.001 * (Kpcf * O - alpha * I2) + Kpcb * I3 + 0.002 * (Kpcf * C4 - 4 * beta * I2) - gamma * I2
  d(I3)/dtime = 0.001 * (Kpcf * I1 - alpha * I3) + gamma * I2 + 1 * gamma * Kpcf * C4 - (4 * beta * Kpcb * I3 + Kpcb * I3)
  alpha = 0.4 * exp((V + 12) / 10) * (1 + 0.7 * exp((-(V + 40)^2) / 10) - 0.75 * exp((-(V + 20)^2) / 400)) / (1 + 0.12 * exp((V + 12) / 10))
  beta = 0.05 * exp((-(V + 12)) / 13)
  gamma = Kpc_max * Cass / (Kpc_half + Cass)
  Kpcf = 13 * (1 - exp((-(V + 14.5)^2) / 100))
Component calcium_pump_current
  values: i_pCa_max = 1 picoA per picoF, Km_pCa = 0.5 micromolar
  i_pCa = i_pCa_max * Cai^2 / (Km_pCa^2 + Cai^2)
Component sodium_calcium_exchange_current
  values: k_NaCa = 292.8 picoA per picoF, K_mNa = 87500 micromolar, K_mCa = 1380 micromolar, k_sat = 0.1, eta = 0.35
  i_NaCa = k_NaCa * 1 / (K_mNa^3 + Nao^3) * 1 / (K_mCa + Cao) * 1 / (1 + k_sat * exp((eta - 1) * V * F / (R * T))) * (exp(eta * V * F / (R * T)) * Nai^3 * Cao - exp((eta - 1) * V * F / (R * T)) * Nao^3 * Cai)
Component calcium_background_current
  values: g_Cab = 0.000367 milliS per microF
  i_Cab = g_Cab * (V - E_CaN)
  E_CaN = R * T / (2 * F) * ln(Cao / Cai)
Component sodium_concentration
  values: Nai = 14237.1 micromolar
  d(Nai)/dtime = (-(i_Na + i_Nab + 3 * i_NaK + 3 * i_NaCa)) * Acap * Cm / (Vmyo * F)
Component fast_sodium_current
  values: g_Na = 13 milliS per microF, O_Na = 7.13483e-07, C_Na1 = 0.000279132, C_Na2 = 0.020752, I1_Na = 6.73345e-07, I2_Na = 1.55787e-09, IF_Na = 0.000153176, IC_Na2 = 0.0113879, IC_Na3 = 0.34278
  i_Na = g_Na * O_Na * (V - E_Na)
  E_Na = R * T / F * ln((0.9 * Nao + 0.1 * Ko) / (0.9 * Nai + 0.1 * Ki))
  C_Na3 = 1 - (O_Na + C_Na1 + C_Na2 + IF_Na + I1_Na + I2_Na + IC_Na2 + IC_Na3)
  d(C_Na2)/dtime = alpha_Na11 * C_Na3 + beta_Na12 * C_Na1 + alpha_Na3 * IC_Na2 - (beta_Na11 * C_Na2 + alpha_Na12 * C_Na2 + beta_Na3 * C_Na2)
  d(C_Na1)/dtime = alpha_Na12 * C_Na2 + beta_Na13 * O_Na + alpha_Na3 * IF_Na - (beta_Na12 * C_Na1 + alpha_Na13 * C_Na1 + beta_Na3 * C_Na1)
  d(O_Na)/dtime = alpha_Na13 * C_Na1 + beta_Na2 * IF_Na - (beta_Na13 * O_Na + alpha_Na2 * O_Na)
  d(IF_Na)/dtime = alpha_Na2 * O_Na + beta_Na3 * C_Na1 + beta_Na4 * I1_Na + alpha_Na12 * IC_Na2 - (beta_Na2 * IF_Na + alpha_Na3 * IF_Na + alpha_Na4 * IF_Na + beta_Na12 * IF_Na)
  d(I1_Na)/dtime = alpha_Na4 * IF_Na + beta_Na5 * I2_Na - (beta_Na4 * I1_Na + alpha_Na5 * I1_Na)
  d(I2_Na)/dtime = alpha_Na5 * I1_Na - beta_Na5 * I2_Na
  d(IC_Na2)/dtime = alpha_Na11 * IC_Na3 + beta_Na12 * IF_Na + beta_Na3 * C_Na2 - (beta_Na11 * IC_Na2 + alpha_Na12 * IC_Na2 + alpha_Na3 * IC_Na2)
  d(IC_Na3)/dtime = beta_Na11 * IC_Na2 + beta_Na3 * C_Na3 - (alpha_Na11 * IC_Na3 + alpha_Na3 * IC_Na3)
  alpha_Na11 = 3.802 / (0.1027 * exp((-(V + 2.5)) / 17) + 0.2 * exp((-(V + 2.5)) / 150))
  alpha_Na12 = 3.802 / (0.1027 * exp((-(V + 2.5)) / 15) + 0.23 * exp((-(V + 2.5)) / 150))
  alpha_Na13 = 3.802 / (0.1027 * exp((-(V + 2.5)) / 12) + 0.25 * exp((-(V + 2.5)) / 150))
  beta_Na11 = 0.1917 * exp((-(V + 2.5)) / 20.3)
  beta_Na12 = 0.2 * exp((-(V - 2.5)) / 20.3)
  beta_Na13 = 0.22 * exp((-(V - 7.5)) / 20.3)
  alpha_Na3 = 7e-07 * exp((-(V + 7)) / 7.7)
  beta_Na3 = 0.0084 + 2e-05 * (V + 7)
  alpha_Na2 = 1 / (0.188495 * exp((-(V + 7)) / 16.6) + 0.393956)
  beta_Na2 = alpha_Na13 * alpha_Na2 * alpha_Na3 / (beta_Na13 * beta_Na3)
  alpha_Na4 = alpha_Na2 / 1000
  beta_Na4 = alpha_Na3
  alpha_Na5 = alpha_Na2 / 95000
  beta_Na5 = alpha_Na3 / 50
Component sodium_background_current
  values: g_Nab = 0.0026 milliS per microF
  i_Nab = g_Nab * (V - E_Na)
Component potassium_concentration
  values: Ki = 143720 micromolar
  d(Ki)/dtime = (-(i_Kto_f + i_Kto_s + i_K1 + i_Ks + i_Kss + i_Kur + i_Kr - 2 * i_NaK)) * Acap * Cm / (Vmyo * F)
Component fast_transient_outward_potassium_current
  values: g_Kto_f = 0.0798 milliS per microF, ato_f = 0.00265563, ito_f = 0.999977
  i_Kto_f = g_Kto_f * ato_f^3 * ito_f * (V - E_K)
  E_K = R * T / F * ln(Ko / Ki)
  d(ato_f)/dtime = alpha_a * (1 - ato_f) - beta_a * ato_f
  d(ito_f)/dtime = alpha_i * (1 - ito_f) - beta_i * ito_f
  alpha_a = 0.18064 * exp(0.03577 * (V + 30))
  beta_a = 0.3956 * exp((-0.06237) * (V + 30))
  alpha_i = 0.000152 * exp((-(V + 13.5)) / 7) / (0.0067083 * exp((-(V + 33.5)) / 7) + 1)
  beta_i = 0.00095 * exp((V + 33.5) / 7) / (0.051335 * exp((V + 33.5) / 7) + 1)
Component slow_transient_outward_potassium_current
  values: g_Kto_s = 0.0629 milliS per microF, ato_s = 0.000417069, ito_s = 0.998543
  i_Kto_s = g_Kto_s * ato_s * ito_s * (V - E_K)
  d(ato_s)/dtime = (ass - ato_s) / tau_ta_s
  d(ito_s)/dtime = (iss - ito_s) / tau_ti_s
  ass = 1 / (1 + exp((-(V + 22.5)) / 7.7))
  iss = 1 / (1 + exp((V + 45.2) / 5.7))
  tau_ta_s = 0.493 * exp((-0.0629) * V) + 2.058
  tau_ti_s = 270 + 1050 / (1 + exp((V + 45.2) / 5.7))
Component time_independent_potassium_current
  i_K1 = 0.2938 * Ko / (Ko + 210) * (V - E_K) / (1 + exp(0.0896 * (V - E_K)))
Component slow_delayed_rectifier_potassium_current
  values: g_Ks = 0.00575 milliS per microF, nKs = 0.000262753
  i_Ks = g_Ks * nKs^2 * (V - E_K)
  d(nKs)/dtime = alpha_n * (1 - nKs) - beta_n * nKs
  alpha_n = 4.81333e-06 * (V + 26.5) / (1 - exp((-0.128) * (V + 26.5)))
  beta_n = 9.53333e-05 * exp((-0.038) * (V + 26.5))
Component ultra_rapidly_activating_delayed_rectifier_potassium_current
  values: g_Kur = 0.0975 milliS per microF, aur = 0.000417069, iur = 0.998543
  i_Kur = g_Kur * aur * iur * (V - E_K)
  d(aur)/dtime = (ass - aur) / tau_aur
  d(iur)/dtime = (iss - iur) / tau_iur
  tau_aur = 0.493 * exp((-0.0629) * V) + 2.058
  tau_iur = 1200 - 170 / (1 + exp((V + 45.2) / 5.7))
Component non_inactivating_steady_state_potassium_current
  values: g_Kss = 0.0324 milliS per microF, aKss = 0.000417069, iKss = 1
  i_Kss = g_Kss * aKss * iKss * (V - E_K)
  d(aKss)/dtime = (ass - aKss) / tau_Kss
  d(iKss)/dtime = 0
  tau_Kss = 39.3 * exp((-0.0862) * V) + 13.17
Component rapid_delayed_rectifier_potassium_current
  values: g_Kr = 0.078 milliS per microF, O_K = 0.000175298, C_K1 = 0.000992513, C_K2 = 0.000641229, I_K = 3.19129e-05, kb = 0.036778 per millisecond, kf = 0.023761 per millisecond
  i_Kr = g_Kr * O_K * (V - R * T / F * ln((0.98 * Ko + 0.02 * Nao) / (0.98 * Ki + 0.02 * Nai)))
  C_K0 = 1 - (C_K1 + C_K2 + O_K + I_K)
  d(C_K2)/dtime = kf * C_K1 + beta_a1 * O_K - (kb * C_K2 + alpha_a1 * C_K2)
  d(C_K1)/dtime = alpha_a0 * C_K0 + kb * C_K2 - (beta_a0 * C_K1 + kf * C_K1)
  d(O_K)/dtime = alpha_a1 * C_K2 + beta_i * I_K - (beta_a1 * O_K + alpha_i * O_K)
  d(I_K)/dtime = alpha_i * O_K - beta_i * I_K
  alpha_a0 = 0.022348 * exp(0.01176 * V)
  beta_a0 = 0.047002 * exp((-0.0631) * V)
  alpha_a1 = 0.013733 * exp(0.038198 * V)
  beta_a1 = 6.89e-05 * exp((-0.04178) * V)
  alpha_i = 0.090821 * exp(0.023391 * (V + 5))
  beta_i = 0.006497 * exp((-0.03268) * (V + 5))
Component sodium_potassium_pump_current
  values: i_NaK_max = 0.88 picoA per picoF, Km_Nai = 21000 micromolar, Km_Ko = 1500 micromolar
  i_NaK = i_NaK_max * f_NaK * 1 / (1 + (Km_Nai / Nai)^1.5) * Ko / (Ko + Km_Ko)
  f_NaK = 1 / (1 + 0.1245 * exp((-0.1) * V * F / (R * T)) + 0.0365 * sigma * exp((-V) * F / (R * T)))
  sigma = 1 / 7 * (exp(Nao / 67300) - 1)
Component calcium_activated_chloride_current
  values: g_ClCa = 10 milliS per microF, E_Cl = -40 millivolt, Km_Cl = 10 micromolar
  i_ClCa = g_ClCa * O_ClCa * Cai / (Cai + Km_Cl) * (V - E_Cl)
  O_ClCa = 0.2 / (1 + exp((-(V - 46.7)) / 7.8))